hsa-miR-539-5p
Mus musculus, miRTarBase

Content: experimentally tested microRNA to target interactions; genes are those of the organism named

Repressed targets with strong evidence (1):
- Irak3 (interleukin-1 receptor-associated kinase 3): Luciferase reporter assay, Western blotting, qRT-PCR (site UGACUUAAAGCAGGGUUUCUCAA); PMID 34757596
